One subsystem of OptFlux repository model iSR432, a genome-scale metabolic model of an organism that the file does not name: 12 reactions.

- C'-(3-Indolyl)-glycerol 3-phosphate => Glyceraldehyde 3-phosphate + Indole in the cytosol. tryptophansynthase(indoleglycerolphosphate) (EC 4.2.1.20), no gene assigned.
- Indole + ser-L => H2O + trp-L in the cytosol. tryptophansynthase(indole) (EC 4.2.1.20), no gene assigned.
- ATP C10H12N5O13P3 + TRNA(Trp) + trp-L => AMP C10H12N5O7P + Diphosphate + L-Tryptophanyl-tRNA(Trp) in the cytosol. Tryptophanyl-tRNAsynthetase (EC 6.1.1.2), no gene assigned.
- 4-Hydroxyphenylacetate + ATP C10H12N5O13P3 + CoA => AMP C10H12N5O7P + 4 Hydroxyphenylacetyl CoA C29H42N7O18P3S + Diphosphate in the cytosol. phenylacetate-CoAligase(hydroxyphenylacetate) (EC 6.2.1.30), no gene assigned.
- 3-(4-Hydroxyphenyl)pyruvate + CoA + 2 Ferredoxin (oxidized) 2[4Fe-4S] <=> CO2 + 2 Ferredoxin (reduced) 2[4Fe-4S] + H+ + 4 Hydroxyphenylacetyl CoA C29H42N7O18P3S in the cytosol. indolepyruvateferredoxinoxidoreductase(hydroxyphenylpyvurate) (EC 1.2.7.8), no gene assigned.
- CoA + 2 Ferredoxin (oxidized) 2[4Fe-4S] + Indolepyruvate C11H8NO3 <=> CO2 + 2 Ferredoxin (reduced) 2[4Fe-4S] + H+ + S-2-(indol-3-yl)acetyl-CoA in the cytosol. indolepyruvateferredoxinoxidoreductase (EC 1.2.7.8), no gene assigned.
- CoA + 2 Ferredoxin (oxidized) 2[4Fe-4S] + Phenylpyruvate <=> CO2 + 2 Ferredoxin (reduced) 2[4Fe-4S] + H+ + Phenylacetyl-CoA in the cytosol. indolepyruvateferredoxinoxidoreductase(phenylpyvurate) (EC 1.2.7.8), no gene assigned.
- H2O + Indole 3 acetamide C10H10N2O => Indole 3 acetate C10H8NO2 + Ammonium in the cytosol. amidase (EC 3.5.1.4), no gene assigned.
- ATP C10H12N5O13P3 + CoA + Indole 3 acetate C10H8NO2 => AMP C10H12N5O7P + S-2-(indol-3-yl)acetyl-CoA + Diphosphate in the cytosol. phenylacetate-CoAligase(indoleacetate) (EC 6.2.1.30), no gene assigned.
- H2O + 2 Phenylacetamide C8H9NO => Ammonium + Phenylacetic acid in the cytosol. amidase (EC 3.5.1.4), no gene assigned.
- ATP C10H12N5O13P3 + TRNA(Tyr) + tyr-L => AMP C10H12N5O7P + Diphosphate + L-Tyrosyl-tRNA(Tyr) in the cytosol. tyrosyl-tRNAsynthetase (EC 6.1.1.1), no gene assigned.
- ATP C10H12N5O13P3 + phe-L + TRNA(Phe) => AMP C10H12N5O7P + L-Phenylalanyl-tRNA(Phe) + Diphosphate in the cytosol. Phenylalanyl-tRNAsynthetase (EC 6.1.1.20), no gene assigned.

Subsystem: Tyrosine, Tryptophan, and Phenylalanine Metabolism